Organism: Saccharomyces cerevisiae S288C
Source: Gene Ontology annotations (SGD)

Targets (1):
- ECO1 (S000001923), Eco1p: target of protein serine/threonine kinase activity, direct assay, PMID 23314252

Protein: MCK1
Regulator gene: S000005251, serine/threonine/tyrosine protein kinase MCK1
